Pathway figure: The yeast glyoxylate bypass pathway and its possible connection with other predicted changes
Paper: Ammonia Pulses and Metabolic Oscillations Guide Yeast Colony Development. Zdena Palková, et al. Mol Biol Cell. 2002 Nov;13(11):3901-3914. PMC133602, F6
Text mining of the figure suggests these Homo sapiens genes: ACO1, MDH1, IDH1, IDH2, COX5A

Caption: Model of the yeast glyoxylate bypass pathway and its possible connection with other predicted changes. Red part indicates the activated glyoxylate bypass. Green part indicates repressed part of the TCA cycle and oxidative phosphorylation. Notice that the limiting enzymes of glyoxylate bypass and oxaloacetate turn over are Cit3 and Icl2 (activated in phase 5) and Idh1/Idh2 (repressed in phase 5). The expression of ACO1 gene is twofold repressed in phase 5, but this enzyme seems to be very highly expressed in the cells (our own measurements), and this repression may not be detrimental to the glyoxylate bypass efficiency. The gene expression pattern suggests a switch from TCA degradative cycle to glyoxylate bypass at phase 5 of the acid/alkali transition.
